mHA11
Homo sapiens, Comparative Toxicogenomics Database, MeSH C000632506

Interactions in context:
- CYP1A2 protein results in increased metabolism of mHA11 (PMID 31145889)
- CYP2C19 protein results in increased metabolism of mHA11 (PMID 31145889)
- CYP2C8 protein results in increased metabolism of mHA11 (PMID 31145889)
- CYP2C9 protein results in increased metabolism of mHA11 (PMID 31145889)
- CYP2D6 protein results in increased metabolism of mHA11 (PMID 31145889)
- CYP3A4 protein results in increased metabolism of mHA11 (PMID 31145889)
